Reaction catalysed:
- 6-deoxy-6-sulfo-D-galactonate = 2-dehydro-3,6-dideoxy-6-sulfo-D-galactonate + H2O
Rhea reactions: 6-deoxy-6-sulfo-D-galactonate = 2-dehydro-3,6-dideoxy-6-sulfo-D-galactonate + H2O (RHEA:86351)
Cofactors recorded on its proteins: Mg(2+) (1)
Pathways recorded on its proteins:
- Carbohydrate degradation (1)

Swiss-Prot proteins (1 in 1 organisms):
- Paracoccus wurundjeri: sfcF (P0DY86)

This is EC 4.2.1.185, 6-deoxy-6-sulfo-D-galactonate dehydratase.
Other names: sulfogalactonate dehydratase
Class: Lyases (EC 4.-.-.-) > Carbon-oxygen lyases (EC 4.2.-.-) > Hydro-lyases (EC 4.2.1.-)
Comments:
- This enzyme, characterized from the bacterium Paracoccus wurundjeri strain Merri, participates in a sulfofucose degradation pathway.
- cf. EC 4.2.1.162.
